Organism: Homo sapiens

Receptors in cell-cell communication lists:
KLRK1 (NKG2-D type II integral membrane protein): listed by CellTalkDB, ConnectomeDB2025, ICELLNET (via LIANA), LRdb, NicheNet v2, connectomeDB2020; plasma membrane; secreted ligand; PMID 11491531, 26041808, 19329438
HCST+KLRK1: listed by CellPhoneDB (via LIANA), LIANA consensus, OmniPath ligrecextra; PMID 10426994, 10426993, 10894171
KLRK1+HCST: listed by CellChatDB v2, CellPhoneDB v5, ICELLNET v2; MHC-I signalling; cell-cell contact; ligand-receptor; HLA recognition; PMID 10894171, 24223577, 10426993, 10426994
HCST (Hematopoietic cell signal transducer): listed by Cellinker (via LIANA), NicheNet v2

Ligand: MICB
Protein name: MHC class I polypeptide-related sequence B